Target: SH2D1B
Organism: Homo sapiens
Identifier: O14796
Protein name: SH2 domain-containing protein 1B

Regulation collected from pathway and interaction resources:
CD244 (Natural killer cell receptor 2B4) activates SH2D1B [HINT, HPRD, IntAct, KEGG, Wang; PMID 11689425, 23346089, 24642916]
ERBB2 (Receptor tyrosine-protein kinase erbB-2) acts on SH2D1B [DOMINO, HINT, PhosphoPoint, SPIKE; PMID 16273093, 22973453]
SLAMF1 (Signaling lymphocytic activation molecule) acts on SH2D1B [HINT, HPRD, Li2012, Lit-BM-17, Wang; PMID 10549287, 11689425]
Signalling regulators without a cited paper, each activates SH2D1B: EWSR1 [Wang]
AR (Androgen receptor) regulates transcription of SH2D1B [HTRIdb; PMID 20610535]
Binding partners, no direction known: CD84 [HINT, HPRD; PMID 12928397, 23322602, 11689425, 12115647]; SLAMF6 [HINT, IntAct; PMID 16920955, 23346089]; TRIM54 [HuRI, IntAct; PMID 25416956, 32296183]

Intercellular roles and location: intracellular